Pathway figure: Brevilin A Isolated from Centipeda minima Induces Apoptosis in Human Gastric Cancer Cells via an Extrinsic Apoptotic Signaling Pathway
Paper: Brevilin A Isolated from Centipeda minima Induces Apoptosis in Human Gastric Cancer Cells via an Extrinsic Apoptotic Signaling Pathway. Dahae Lee, et al. Plants (Basel). 2022 Jul;11(13):1658. PMC9268799, F4

Caption: A map showing ‘cancer’-related pathways.
